One lipid class (a kind of glycosylmonoradylglycerol), from SwissLipids.
SMILES: C1(O)C(C*)OC(C(C1O)O)OCC(CO*)O*

This is glycosylmonoacylglycerol  .